Network: Antigen processing and presentation by MHC class I molecules
KEGG network element N00363, Homo sapiens
Type: Reference

Definition:
TAP1/2 == TAPBP == (PDIA3+CALR) -> (MHCI+B2M)

Steps:
(1) TAP1/2 (TAP1, TAP2) forms a complex with TAPBP.
(2) TAPBP forms a complex with (PDIA3+CALR).
(3) (PDIA3+CALR) activates (MHCI+B2M) ((HLA-A, HLA-B, HLA-C, HLA-E, HLA-F, HLA-G)+B2M).

Genes:
* TAP1; transporter 1, ATP binding cassette subfamily B member (GeneID 6890)
* TAP2; transporter 2, ATP binding cassette subfamily B member (GeneID 6891)
* TAPBP; TAP binding protein (GeneID 6892)
* PDIA3; protein disulfide isomerase family A member 3 (GeneID 2923)
* CALR; calreticulin (GeneID 811)
* HLA-A; major histocompatibility complex, class I, A (GeneID 3105)
* HLA-B; major histocompatibility complex, class I, B (GeneID 3106)
* HLA-C; major histocompatibility complex, class I, C (GeneID 3107)
* HLA-E; major histocompatibility complex, class I, E (GeneID 3133)
* HLA-F; major histocompatibility complex, class I, F (GeneID 3134)
* HLA-G; major histocompatibility complex, class I, G (GeneID 3135)
* B2M; beta-2-microglobulin (GeneID 567)

Network maps:
* MHC presentation (cancer) (nt06229)
* Human T-cell leukemia virus 1 (HTLV-1) (nt06160)
* Human immunodeficiency virus 1 (HIV-1) (nt06161)
* Herpes simplex virus 1 (HSV-1) (nt06168)
* Human cytomegalovirus (HCMV) (nt06167)
* Kaposi sarcoma-associated herpesvirus (KSHV) (nt06164)
* Epstein-Barr virus (EBV) (nt06165)
* Human papillomavirus (HPV) (nt06166)

Pathways:
* Antigen processing and presentation (hsa04612)

References:
* Vyas JM et al. The known unknowns of antigen processing and presentation. Nat Rev Immunol 8:607-18 (2008) doi:10.1038/nri2368
* Loch S and Tampe R. Viral evasion of the MHC class I antigen-processing machinery. Pflugers Arch 451:409-17 (2005) doi:10.1007/s00424-005-1420-8
* Sironi M et al. Evolutionary insights into host-pathogen interactions from mammalian sequence data. Nat Rev Genet 16:224-36 (2015) doi:10.1038/nrg3905
* Andersen MH et al. Cytotoxic T cells. J Invest Dermatol 126:32-41 (2006) doi:10.1038/sj.jid.5700001
